Regulon: AnsR regulon
Species: Bacillus subtilis subsp. subtilis str. 168
Database: RegPrecise 3
Biological process: Asparagine degradation
Effector: Asparagine
Regulator family: XRE
Regulator locus tag: BSU23590
Regulog: AnsR - Bacillales
Regulator type: Transcription factor
Regulation mode: repressor (activator)
Size: 3 genes in 2 operons
Method: comparative genomics reconstruction; positions are relative to the first gene's start codon

Regulated operons:
- ansR. Site: TTCGCTT-(0)-TTCGCAT at -135 (score -1.2). Genes: ansR (BSU23590): Transcriptional regulator of asparagine degradation, Xre family.
- ansA-ansB. Site: ATGCGAA-(0)-AAGCGAA at -60 (score 7.5). Genes: ansA (BSU23580): L-asparaginase (EC 3.5.1.1); ansB (BSU23570): Aspartate ammonia-lyase (EC 4.3.1.1).
